Caption: Mitochondrial-mediated ferroptosis and its implication in diseases. Cancer: mtDNA stress in tumor cells affects lipid metabolism and ferroptosis via the cGAS- STING pathway, with cGAS also promoting DRP1 oligomerization, affecting ROS production, and inducing ferroptosis. Cardiovascular diseases: FUNDC2 interacts with SLC25A11 to inhibit ferroptosis. Inflammatory disease: HIF in mitochondria affects a range of mitochondrial functions, which in turn affects ferroptosis. Neurodegenerative disease: FTH1 promotes ferroptosis by affecting mitochondrial function through ferritinophagy. Mitochondrial DNA depletion syndrome: Mutations in the DGUOK gene can lead to mitochondrial dysfunction and mtDNA damage, further causing ferroptosis. Novel coronavirus pneumonia: a viral liver infection resulting in iron transfer to cells via TfR1, inhibiting FPN, preventing iron flow out of cells and affecting intracellular iron levels. Additionally, SARS-CoV-2 reduces GPX4 expression, affecting intracellular ROS production and ultimately inducing ferroptosis. Diabetes: Ferroptosis of pancreatic beta cells emergency via the ROS-autophagy-lysosome pathway. Abbreviation used: TfR1, Transferrin Receptor 1; ROS, ROS; FPN, ferroportin; HIF, Hypoxia-inducible factor; cGAS, cyclic GMP-AMP synthase; STING1, stimulator of interferon response cGAMP interactor 1; FUNDC2, FUN14 domain-containing 2; mitoGSH, mitochondrial glutathione; DRP1, dynamin-related protein 1; DGUOK, deoxyguanosine kinase; NCOA4, nuclear receptor coactivator 4; OMM, outer mitochondrial membrane; SLC25A11, solute carrier family 25 member 11; cGAMP, cyclic GMP-AMP
Paper: Mitochondria-mediated Ferroptosis in Diseases Therapy: From Molecular Mechanisms to Implications. Fuhai Feng, et al. Aging Dis. 2024 Apr 1;15(2). PMC10917537, F3
Pathway figure: Mitochondrial-mediated ferroptosis and its implication in diseases
